EC 1.3.99.B16: 3-phenylpropionyl-CoA dehydrogenase (BRENDA)
Reaction: 3-phenylpropionyl-CoA + acceptor = cinnamoyl-CoA + reduced acceptor
Class: Oxidoreductases > Acting on the CH-CH group of donors > With unknown physiological acceptors
BRENDA pathways: 3-phenylpropionate degradation
MetaCyc pathways: 3-phenylpropanoate degradation

Protein in Haloferax sp. D1227: studied in [Fu 1999]
Natural substrates and products in Haloferax sp. D1227: 3-phenylpropionyl-CoA + acceptor -> cinnamoyl-CoA + reduced acceptor [Fu 1999]
Specific activity in Haloferax sp. D1227: 0.526 µmol/min/mg (measured as production of cinnamoyl-CoA, pH and temperature not specified in the publication) [Fu 1999]

References:
[Fu 1999] Fu, W.; Oriel, P. Degradation of 3-phenylpropionic acid by Haloferax sp. D1227 (1999), Extremophiles, 3, 45-53.